MNXR198728: 4,4'-diapophytoene:FAD oxidoreductase

Reaction: FADH2 + 2 H(+) + all-trans-4,4'-diaponeurosporene = all-trans-4,4'-diapo-zeta-carotene + FAD
Mass and charge balanced.
Compounds:
- FADH2 (MNXM1105762; chebi:58307), C27H33N9O15P2, charge -2, SMILES CC1=CC2=C(C=C1C)N(C[C@H](O)[C@H](O)[C@H](O)COP(=O)([O-])OP(=O)([O-])OC[C@H]1O[C@@H](N3C=NC4=C3N=CN=C4N)[C@H](O)[C@@H]1O)C1=C(N2)C(=O)NC(=O)N1
- H(+) (MNXM1; mnx:PROTON), H, charge 1, SMILES [H+]
- all-trans-4,4'-diaponeurosporene (MNXM729587; chebi:62743), C30H42, charge 0, SMILES CC(C)=C/C=C/C(C)=C/C=C/C(C)=C/C=C/C=C(C)/C=C/C=C(\C)CCC=C(C)C
- all-trans-4,4'-diapo-zeta-carotene (MNXM1363814; chebi:62742), C30H44, charge 0, SMILES CC(C)=CCC/C(C)=C/C=C/C(C)=C/C=C/C=C(C)/C=C/C=C(\C)CCC=C(C)C
- FAD (MNXM1364149; chebi:57692), C27H33N9O15P2, charge 0, SMILES CC1=CC2=C(C=C1C)N(C[C@H](O)[C@H](O)[C@H](O)COP(=O)(O)OP(=O)(O)OC[C@H]1O[C@@H](N3C=NC4=C3N=CN=C4N)[C@H](O)[C@@H]1O)C1=NC(=O)NC(=O)C1=N2
EC numbers: 1.3.8.2 (4,4'-diapophytoene desaturase (4,4'-diapolycopene-forming))

The same reaction in each source database:
- KEGG R09745 (4,4'-diapophytoene:FAD oxidoreductase): 4,4'-Diapo-zeta-carotene + FAD <=> 4,4'-Diaponeurosporene + FADH2
- MetaCyc RXN-9305 (4,4'-diapophytoene desaturase; 15-cis-4,4'-diapophytoene:FAD oxidoreductase; 4,4'-diapophytoene:FAD oxidoreductase; CrtN; dehydrosqualene desaturase): all-trans-4,4'-diapo-zeta-carotene + FAD + H+ => all-trans-4,4'-diaponeurosporene + FADH2
- Rhea 31403: all-trans-4,4'-diapo-zeta-carotene + FAD + H(+) = all-trans-4,4'-diaponeurosporene + FADH2
- ModelSEED rxn16593 (4,4'-diapophytoene:FAD oxidoreductase; 15-cis-4,4'-diapophytoene:FAD oxidoreductase; 4,4'-diapophytoene desaturase; CrtN; R09745; dehydrosqualene desaturase): FAD + 4,4'-Diapo-zeta-carotene = FADH2 + 4,4'-Diaponeurosporene
